microRNA: hsa-miR-188-5p
Species: Mus musculus
Database: miRTarBase
Content: experimentally tested microRNA to target interactions; genes are those of the organism named

Weak evidence from HITS-CLIP聽, PMID 24038734 (1):
Hmox1
